A compound

## Properties
Formula: C22H33NO2
Exact mass: 343.2511
Mol weight: 343.50

## Classification
Natural toxins > Venoms > Others > Salamandra venoms

This compound is Samandenone.
KEGG compound C20059

## Cross-references
CAS: 6400-81-3
PubChem: 135626525
